myog (ZFIN:ZDB-GENE-980526-265)
Organism: Danio rerio
Type: Gene Ontology causal activity model

Annotated activities:
- myog acts causally upstream of or within muscle organ development [genetic interaction: PMID 19141670]
- myog acts causally upstream of or within positive regulation of myoblast fusion [mutant phenotype: PMID 30315160]
- myog acts causally upstream of or within response to activity [direct assay: PMID 16966387]
- myog acts causally upstream of or within myoblast differentiation involved in skeletal muscle regeneration [mutant phenotype: PMID 27198673]
- myog acts causally upstream of or within skeletal muscle tissue development [genetic interaction: PMID 19141670]
- myog acts causally upstream of or within myoblast proliferation involved in skeletal muscle regeneration [mutant phenotype: PMID 27198673]